A lipid-related gene of Mus musculus (LIPID MAPS Proteome Database).

EC Number: 1.3.1.3
Catalytic Activity: 17,21-dihydroxy-5-beta-pregnane-3,11,20-trione + NADP(+) = cortisone.
Catalytic Activity: 5-beta-cholestan-3-one + NADP(+) = cholest-4- en-3-one + NADPH.
Function: Efficiently catalyzes the reduction of progesterone, androstenedione, 17-alpha-hydroxyprogesterone and testosterone to 5-beta-reduced metabolites. The bile acid intermediates 7- alpha,12-alpha-dihydroxy-4-cholesten-3-one and 7-alpha-hydroxy-4- cholesten-3-one can also act as substrates.
Similarity: Belongs to the aldo/keto reductase family. {ECO:0000305}.
Subcellular Location: Cytoplasm {ECO:0000250}.
KEGG pathways: Primary bile acid biosynthesis; Steroid hormone biosynthesis
Reactome pathways: Synthesis of bile acids and bile salts via 24-hydroxycholesterol; Synthesis of bile acids and bile salts via 27-hydroxycholesterol
GO function: delta4-3-oxosteroid 5beta-reductase activity (IEA)
GO process: androgen metabolic process (IEA); bile acid biosynthetic process (IEA); bile acid catabolic process (IEA); C21-steroid hormone metabolic process (IEA); cholesterol catabolic process (IEA); digestion (IEA)
GO component: cytosol (IEA); extracellular vesicular exosome (IEA)
Domains: Aldo/keto reductase; Aldo/keto reductase subgroup; Aldo/keto reductase, conserved site; NADP-dependent oxidoreductase domain

Name of this entry: Akr1d1, aldo-keto reductase family 1, member D1 (Mus musculus).